Benzhydryl Compounds
Homo sapiens, Comparative Toxicogenomics Database, MeSH D001559

Interactions in context:
- Benzhydryl Compounds inhibits the reaction [Metribolone results in increased activity of AR protein] (PMID 18324785)
